Transcription factor: ZFHX3 (zinc finger homeobox 3)
Organism: Homo sapiens
Source: CollecTRI
Content: signed transcription factor to target gene interactions collected from curated and text-mined resources

Activated targets (2):
- NEUROD1 (neuronal differentiation 1): GEREDB; PMID 16251211
- CDKN1A (cyclin dependent kinase inhibitor 1A): ExTRI, GEREDB, TRRUST; PMID 14978340, 15750593, 20599712

Repressed targets (7):
- AFP (alpha fetoprotein): ExTRI, GEREDB, GOA, SIGNOR, TRRUST; PMID 11314020, 11786962, 14654895, 15671546, 15750593, 17671116, 18312352, 25105025, 7507206
- CCND1 (cyclin D1): GEREDB; PMID 11312261
- MUC5AC (mucin 5AC, oligomeric mucus/gel-forming): DoRothEA-A, ExTRI, HTRI, TRRUST; PMID 17330845
- MYB (MYB proto-oncogene, transcription factor): TRRUST; PMID 15750593
- MYOD1 (myogenic differentiation 1): GEREDB; PMID 11312261
- MYOG (myogenin): GEREDB; PMID 11312261
- NES (nestin): GEREDB; PMID 16251211

Targets with no sign in the literature, counted as activated by default (7):
- ADIPOQ (adiponectin, C1Q and collagen domain containing): ExTRI; PMID 10623580
- ANPEP (alanyl aminopeptidase, membrane): ExTRI, GEREDB; PMID 10623580
- ESR1 (estrogen receptor 1): ExTRI; PMID 20720010
- POU1F1 (POU class 1 homeobox 1): ExTRI; PMID 18272476, 18594277
- PROP1 (PROP paired-like homeobox 1): ExTRI; PMID 18594277
- TSHB (thyroid stimulating hormone subunit beta): ExTRI; PMID 18594277
- ZFHX3 (zinc finger homeobox 3): ExTRI; PMID 20599712, 21367855
